Equation: L-tryptophan = (E)-3-(indol-3-yl)acrylate + NH4(+)
Left side:
- L-tryptophan [L-tryptophan zwitterion]: CHEBI:57912; formula C11H12N2O2, charge 0; SMILES [NH3+][C@@H](Cc1c[nH]c2ccccc12)C(=O)[O-]
Right side:
- (E)-3-(indol-3-yl)acrylate [(E)-3-(indol-3-yl)acrylate(1−)]: CHEBI:131929; formula C11H8NO2, charge -1; SMILES O=C([O-])/C=C/c1c[nH]c2ccccc12
- NH4(+) [ammonium]: CHEBI:28938; formula H4N, charge 1; SMILES [NH4+]
Reaction SMILES (left to right): [NH3+][C@@H](CC1=CNC2=C1C=CC=C2)C(=O)[O-]>>O=C([O-])/C=C/C1=CNC2=C1C=CC=C2.[H][N+]([H])([H])[H]
Status: approved, chemically balanced.

Literature: PMID:25961404

Enzyme classification: EC 4.3.1.31, L-tryptophan ammonia lyase
Cross-references: MetaCyc RXN-17904; KEGG R11328
Rhea entry RHEA:41259.
